Relations of Homo sapiens DDX27 in Comparative Toxicogenomics Database, through Pathway Commons
Pathway Commons computed the links between genes from records about chemicals. Many just mean that two genes share a chemical or a treatment in the cited papers.

DDX27 has its expression controlled by FGF2 [PMID 37664457].
DDX27 is affected by 17beta-estradiol [PMID 19698761, 20823114]; Arsenic [PMID 25304211]; N(alpha)-methyl-L-tryptophan [PMID 31054353]; Resveratrol [PMID 23557933]; afimoxifene [PMID 19698761]; atrazine [PMID 22378314]; benzo[a]pyrene [PMID 33278487]; bisphenol A [PMID 21786754, 25181051, 30903817, 37567409]; bucladesine [PMID 20823114]; cyclosporin A [PMID 20106945, 25562108]; doxorubicin [PMID 29803840]; haloperidol [PMID 34122009]; hydralazine [PMID 17183730]; ivermectin [PMID 32959892]; medroxyprogesterone acetate [PMID 20823114]; ribonucleotide; valproic acid [PMID 17183730].